Pathway: pyridoxine 5'-phosphate biosynthesis
Organism: Shigella boydii serotype 18 (strain CDC 3083-94 / BS512)

Class: Cofactor biosynthesis

Sub-pathway: pyridoxine 5'-phosphate from D-erythrose 4-phosphate
Step 1 of 5: D-erythrose-4-phosphate dehydrogenase, gene epd (SbBS512_E3352), UniProt B2U0U3, EC 1.2.1.72
  D-erythrose 4-phosphate + NAD(+) + H2O = 4-phospho-D-erythronate + NADH + 2 H(+) [RHEA:12056]
  Location: Cytoplasm
  Function: Catalyzes the NAD-dependent conversion of D-erythrose 4-phosphate to 4-phosphoerythronate.
  Evidence for the pathway: by sequence model
Step 2 of 5: Erythronate-4-phosphate dehydrogenase, gene pdxB (SbBS512_E2698), UniProt B2TWA2, EC 1.1.1.290
  4-phospho-D-erythronate + NAD(+) = (R)-3-hydroxy-2-oxo-4-phosphooxybutanoate + NADH + H(+) [RHEA:18829]
  Location: Cytoplasm
  Evidence for the pathway: by sequence model
Step 3 of 5: Phosphoserine aminotransferase, gene serC (SbBS512_E2421), UniProt B2TUH4, EC 2.6.1.52
  O-phospho-L-serine + 2-oxoglutarate = 3-phosphooxypyruvate + L-glutamate [RHEA:14329]
  4-(phosphooxy)-L-threonine + 2-oxoglutarate = (R)-3-hydroxy-2-oxo-4-phosphooxybutanoate + L-glutamate [RHEA:16573]
  Cofactors: pyridoxal 5'-phosphate
  Location: Cytoplasm
  Function: Catalyzes the reversible conversion of 3-phosphohydroxypyruvate to phosphoserine and of 3-hydroxy-2-oxo-4-phosphonooxybutanoate to phosphohydroxythreonine.
  Evidence for the pathway: by sequence model
Step 4 of 5: 4-hydroxythreonine-4-phosphate dehydrogenase, gene pdxA (SbBS512_E0046), UniProt B2U260, EC 1.1.1.262
  4-(phosphooxy)-L-threonine + NAD(+) = 3-amino-2-oxopropyl phosphate + CO2 + NADH [RHEA:32275]
  Cofactors: Zn(2+), Mg(2+), Co(2+)
  Location: Cytoplasm
  Function: Catalyzes the NAD(P)-dependent oxidation of 4-(phosphooxy)-L-threonine (HTP) into 2-amino-3-oxo-4-(phosphooxy)butyric acid which spontaneously decarboxylates to form 3-amino-2-oxopropyl phosphate (AHAP).
  Evidence for the pathway: by sequence model
